Pathway figure: Ethylene biosynthesis and signaling pathways
Paper: Ethylene, a key factor in the regulation of seed dormancy. Françoise Corbineau, et al. Front Plant Sci. 2014;5:539. PMC4193209, F1

Caption: Ethylene biosynthesis and signaling pathways. S-adenosyl methionine (S-AdoMet) is synthesized from methionine by the SAM synthetase, it is then converted to 1-aminocyclopropane-1-carboxylic acid (ACC) by the ACC synthase (ACS), 5-methylthioadenosine (MTA) being a by-product. MTA is recycled to methionine through the Yang Cycle by successive enzymatic reactions involving different intermediates among which 5-methylthioribose (MTR) and 2-keto-4-methylthiobutyrate (KMB). S-AdoMet is also the precursor of the spermidine/spermine biosynthesis pathway. Ethylene production results from the ACC oxidation catalyzed by the ACC oxidase (ACO) that also generates carbon dioxide and cyanide. Malonylation of ACC to malonyl-ACC (MACC) reduces ACC content and consequently ethylene production. Ethylene can stimulate its own biosynthesis, by improving ACC synthesis catalyzed by ACS, and conversion to ethylene by ACO. Ethylene binds to receptors (among which ethylene receptor 1, ETR1) located in the endoplasmic reticulum, which leads to the deactivation of the receptors that become able to recruit CTR1 (constitutive triple response). Release of CTR1 inhibition allows EIN2 to act as a positive regulator of ethylene signaling pathway. EIN2 acts upstream of nuclear transcription factors, such as EIN3 (ethylene insensitive), EILs (EIN3-like), ERBPs (ethylene responsive element binding protein), and ERFs (ethylene response factor). → and —∙ arrows indicate positive and negative interactions between the different elements of the signaling cascade, respectively.
